Caption: Possible mechanisms of inhibition of receptor tyrosine kinases by EGCG. Epidermal growth factor receptor (EGFR) is used as an example to illustrate the multiple intra-cellular processes in signaling. 1) Upon epidermal growth factor (EGF) binding, 2) the receptor undergoes autophosphorylation and conformational changes, transforming the EGFR to the active form on the surface of cytoplasma membrane. 3) Once activated, EGFR is in a functional membrane with unique lipid composition or mobility (often referred to as lipid raft). 4) Such a functional lipid unit of EGFR, mediated by Clathrin, internalizes and the active EGFR signaling is transduced by the activation of downstream PI3K/AKT and SOS/RAS/ERK pathways. 5) Clathrin-coated internalized vesicles is de-coated, and EGF is disassociated from the active EGFR. 6) The de-coated vesicles are fused with other intra-cellular vesicles. 7) When fused with lysosomes, EGFR is degraded. 8) When fused with vesicles from Golgi, EGFR can be recycled back to cytoplasma membrane. The signaling transduction mediated by different membrane units or sub-cellular components is also found in other receptor tyrosine kinases such as IFGR, HGFR and VEGFR. EGCG has been reported to inhibit this signaling pathway by interfering with the binding of EGF to EGFR, inhibiting EGFR kinase activity, altering lipid organization in the plasma membrane (lipid raft), and inducting EGFR internalization without activation as discussed in the text.
Paper: Effects of Tea Catechins on Cancer Signaling Pathways. Chung S. Yang, et al. Enzymes. ;36:195-221. PMC5659712, F3
Pathway figure: Possible mechanisms of inhibition of receptor tyrosine kinases by EGCG
